MNXR131838: thioredoxin-disulfide reductase (NADPH)

Reaction: NADP(+) + Reduced glutaredoxin = Oxidized glutaredoxin + NADPH
Not balanced or not checked.
Compounds:
- NADP(+) (MNXM5; chebi:58349), C21H25N7O17P3, charge -3, SMILES NC(=O)C1=CC=C[N+]([C@@H]2O[C@H](COP(=O)([O-])OP(=O)([O-])OC[C@H]3O[C@@H](N4C=NC5=C4N=CN=C5N)[C@H](OP(=O)([O-])[O-])[C@@H]3O)[C@@H](O)[C@H]2O)=C1
- Reduced glutaredoxin (MNXM738119; sabiorkM:3024)
- Oxidized glutaredoxin (MNXM733042; sabiorkM:3025)
- NADPH (MNXM738702; chebi:57783), C21H26N7O17P3, charge -4, SMILES NC(=O)C1=CN([C@@H]2O[C@H](COP(=O)([O-])OP(=O)([O-])OC[C@H]3O[C@@H](N4C=NC5=C4N=CN=C5N)[C@H](OP(=O)([O-])[O-])[C@@H]3O)[C@@H](O)[C@H]2O)C=CC1
EC numbers: 1.8.1.9 (thioredoxin-disulfide reductase (NADPH))

The same reaction in each source database:
- SABIO-RK 13200: H+ + NADPH + Oxidized glutaredoxin = NADP+ + Reduced glutaredoxin
